Organism: Homo sapiens

Regulation collected from pathway and interaction resources:
- MECP2 (Methyl-CpG-binding protein 2) activates [this gene product] [SIGNOR; PMID 21070191]
- FOXP3 (Forkhead box protein P3) regulates transcription of [this gene product] [HTRIdb; PMID 20554955]
- HIF1A (Hypoxia-inducible factor 1-alpha) regulates transcription of [this gene product] [HTRIdb; PMID 19828020]

Intercellular roles and location: intracellular

Target: NEMF
Identifier: O60524
Protein name: Ribosome quality control complex subunit NEMF